Ligand: 7-methoxy-1-naphthylpiperazine
Type: synthetic organic

Targets:
1. 5-HT1A receptor [HTR1A] (agonist, full agonist; pKi 8.6; human; PMID 9397179)
2. 5-HT1B receptor [HTR1B] (agonist, full agonist; pKi 8.7; human; PMID 9397179)
3. 5-HT1D receptor [HTR1D] (agonist, full agonist; pKi 9.2; human; PMID 9397179)